Organism: Mus musculus

Receptors in cell-cell communication lists:
1. Ptdss1 (Phosphatidylserine synthase 1): listed by Baccin 2020, OmniPath ligrecextra; most lists have ligand and receptor the other way round; membrane ligand; curators' verdict: irrelevant; PMID 8999945, 12016218
2. Hsp90b1 (Endoplasmin): listed by Ding 2016

Ligand: Scarb1
Protein name: Scavenger receptor class B member 1